Eif3a (MGI:MGI:95301)
Organism: Mus musculus
Type: Gene Ontology causal activity model

Other statements:
- Eif3a (part of eukaryotic translation initiation factor 3 complex, eIF3m) [PMID 24003236]